phytyl pyrophosphate biosynthesis

Organisms with evidence: Chlamydomonas reinhardtii, Arabidopsis thaliana
Source: PlantCyc 17.0

Identifier: PWY-5063
Pathway class: Phytyl Diphosphate Biosynthesis
Part of: superpathway of phylloquinol biosynthesis
Linked pathways: geranylgeranyl pyrophosphate -> superpathway of geranylgeranyl pyrophosphate biosynthesis II (via MEP); 3-methylbut-3-en-1-yl pyrophosphate -> methylerythritol phosphate pathway I; phytyl pyrophosphate -> chlorophyll a biosynthesis I -> vitamin E biosynthesis (tocopherols) -> phylloquinol biosynthesis
References: PMID 9492312, 7408876, 7447462, 7274213

Summary:
General information: The phytyl chain is an essential component in the structure of the diverse group of prenyllipids such as chlorophylls, tocopherols and phylloquinone [PMID 9492312]. The phytyl chain allows for the insertion of those compounds into the hydrophobic core of membranes such as the plastid membrane of chloroplasts and etioplasts. Two date, in the case of the formation of chlorophylls, two pathways of prenylation have been considered: a) the first concerns the prenylation of chlorophyllide a with geranylgeranyl diphosphate (GGPP) to form geranylgeranyl-chlorophyllide a, this latter being then converted through several successive steps of reduction to form chlorophyll a (see chlorophyll a biosynthesis II), and b) the second first converts geranylgeranyl diphosphate to phytyl diphosphate (phyPP, this pathway), this latter compound being prenylated to chlorophyllide a to form chlorophyll a. The former route was detected in plant etioplasts [PMID 7408876], whilst the second was reported in chloroplasts (where tocopherol [PMID 7447462] and phylloquinone [PMID 7274213] also appear to be using route of prenylation using preformed phyPP). Enzyme information: In Arabidopsis thaliana a multifunctional enzyme was shown to be able to catalyze the multiple reduction steps in both routes: GGPP to phyPP as well as GG-chlorophyllide a to chlorophyll a [PMID 9492312].

Steps:
1. geranylgeranyl pyrophosphate + NADPH + H+ => dihydrogeranylgeranyl pyrophosphate + NADP+ (EC 1.3.1; RXN-7658)
   enzyme: geranylgeranyl reductase [Arabidopsis thaliana], encoded by AT1G74470; evidence: PMID 9492312. Note: A cDNA containing the Arabidopsis thaliana At1g74470 gene was expressed in E. coli and shown to encode for a multifunctional enzyme with geranylgeranyl reductase activity. This enzyme catalyzes the reduction of prenylated geranylgeranyl-chlorophyll a to phytyl-chlorophyll a (chlorophyll a) involved specifically in chlorophyll a biosynthesis II, as well as free geranylgeranyl pyrophosphate to phytyl pyrophosphate, a compound which is evenly distributed to the different subplastidial pathways of prenyllipids (3,8-divinyl-chlorophyllide a biosynthesis I (aerobic, light-dependent),phylloquinol biosynthesis,vitamin E biosynthesis (tocopherols)). The enzyme requires reducing agents for activity. It has been postulated that, due to its weak hydrophobicity, this enzyme might easily partition between the thylakoid and the plastid envelope membranes and can thus be recruited for either the chlorophyll or the prenylquinone pathways.
   enzyme: geranylgeranyl reductase [Chlamydomonas reinhardtii], encoded by GGR (CHLREDRAFT_136810); evidence: PMID 15568974, 16667118. Note: GGR is responsible for a direct interaction between the chlorophyll a and carotenoid biosynthetic pathways as the reduction of GGPP by L-geranylgeranyl reductase yields phytyl disphosphate, which is recruited for the synthesis of chlorophyll. Although the specific sequence associated with this enzyme has not been proved to have geranylgeranyl reductase activity, there is clear evidence that when Chlamydomonas are first brought into the light, all-trans-geranyldiphosphate is attached to the chlorophyllide and subsequently reduced.
2. dihydrogeranylgeranyl pyrophosphate + NADPH + H+ => tetrahydrogeranylgeranyl pyrophosphate + NADP+ (EC 1.3.1; RXN-7659)
   enzyme: geranylgeranyl reductase [Arabidopsis thaliana], encoded by AT1G74470; evidence: PMID 9492312. Note: A cDNA containing the Arabidopsis thaliana At1g74470 gene was expressed in E. coli and shown to encode for a multifunctional enzyme with geranylgeranyl reductase activity. This enzyme catalyzes the reduction of prenylated geranylgeranyl-chlorophyll a to phytyl-chlorophyll a (chlorophyll a) involved specifically in chlorophyll a biosynthesis II, as well as free geranylgeranyl pyrophosphate to phytyl pyrophosphate, a compound which is evenly distributed to the different subplastidial pathways of prenyllipids (3,8-divinyl-chlorophyllide a biosynthesis I (aerobic, light-dependent),phylloquinol biosynthesis,vitamin E biosynthesis (tocopherols)). The enzyme requires reducing agents for activity. It has been postulated that, due to its weak hydrophobicity, this enzyme might easily partition between the thylakoid and the plastid envelope membranes and can thus be recruited for either the chlorophyll or the prenylquinone pathways.
   enzyme: geranylgeranyl reductase [Chlamydomonas reinhardtii], encoded by GGR (CHLREDRAFT_136810); evidence: PMID 15568974, 16667118. Note: GGR is responsible for a direct interaction between the chlorophyll a and carotenoid biosynthetic pathways as the reduction of GGPP by L-geranylgeranyl reductase yields phytyl disphosphate, which is recruited for the synthesis of chlorophyll. Although the specific sequence associated with this enzyme has not been proved to have geranylgeranyl reductase activity, there is clear evidence that when Chlamydomonas are first brought into the light, all-trans-geranyldiphosphate is attached to the chlorophyllide and subsequently reduced.
3. tetrahydrogeranylgeranyl pyrophosphate + NADPH + H+ => phytyl pyrophosphate + NADP+ (EC 1.3.1; RXN-7660)
   enzyme: geranylgeranyl reductase [Arabidopsis thaliana], encoded by AT1G74470; evidence: PMID 9492312. Note: A cDNA containing the Arabidopsis thaliana At1g74470 gene was expressed in E. coli and shown to encode for a multifunctional enzyme with geranylgeranyl reductase activity. This enzyme catalyzes the reduction of prenylated geranylgeranyl-chlorophyll a to phytyl-chlorophyll a (chlorophyll a) involved specifically in chlorophyll a biosynthesis II, as well as free geranylgeranyl pyrophosphate to phytyl pyrophosphate, a compound which is evenly distributed to the different subplastidial pathways of prenyllipids (3,8-divinyl-chlorophyllide a biosynthesis I (aerobic, light-dependent),phylloquinol biosynthesis,vitamin E biosynthesis (tocopherols)). The enzyme requires reducing agents for activity. It has been postulated that, due to its weak hydrophobicity, this enzyme might easily partition between the thylakoid and the plastid envelope membranes and can thus be recruited for either the chlorophyll or the prenylquinone pathways.
   enzyme: geranylgeranyl reductase [Chlamydomonas reinhardtii], encoded by GGR (CHLREDRAFT_136810); evidence: PMID 15568974, 16667118. Note: GGR is responsible for a direct interaction between the chlorophyll a and carotenoid biosynthetic pathways as the reduction of GGPP by L-geranylgeranyl reductase yields phytyl disphosphate, which is recruited for the synthesis of chlorophyll. Although the specific sequence associated with this enzyme has not been proved to have geranylgeranyl reductase activity, there is clear evidence that when Chlamydomonas are first brought into the light, all-trans-geranyldiphosphate is attached to the chlorophyllide and subsequently reduced.

Genes (2): AT1G74470, GGR
